# TAL1 (TAL bHLH transcription factor 1, erythroid differentiation factor)

Organism: Homo sapiens
Source: CollecTRI2
Regulator class: DNA-binding transcription factor
Content: signed links from curated resources and from text mining of abstracts (ExTRI2); counts in brackets are statements of an increase or a decrease

Activated targets (64):
- ABCA1 (ATP binding cassette subfamily A member 1): ExTRI2; PMID 26009010
- ALAS2 (5'-aminolevulinate synthase 2): ExTRI2; PMID 28123038
- ALDH1A2 (aldehyde dehydrogenase 1 family member A2): ExTRI2, TRRUST, DoRothEA_A (7 up, 1 down); PMID 9819382, 31419443
- ANGPT2 (angiopoietin 2): ExTRI2, TRRUST, SIGNOR (3 up, 0 down); PMID 22792348, 35508511
- ARID5B (AT-rich interaction domain 5B): ExTRI2 (2 up, 0 down); PMID 29326336, 31076442, 29654272
- AURKB (aurora kinase B): ExTRI2; PMID 32049046
- BCL2L1 (BCL2 like 1): ExTRI2; PMID 12867998
- CASZ1 (castor zinc finger 1): ExTRI2; PMID 38058200
- CCND1 (cyclin D1): ExTRI2, GEREDB, Pavlidis2021 (3 up, 0 down); PMID 16368887
- CDH5 (cadherin 5): ExTRI2 (4 up, 0 down); PMID 17242194
- CEBPA (CCAAT enhancer binding protein alpha): ExTRI2; PMID 25938608
- CMA1 (chymase 1): ExTRI2; PMID 17644741
- CPEB4 (cytoplasmic polyadenylation element binding protein 4): ExTRI2; PMID 25220394
- CSF3R (colony stimulating factor 3 receptor): ExTRI2; PMID 18436863
- CTNNB1 (catenin beta 1): ExTRI2; PMID 35278242
- EPOR (erythropoietin receptor): ExTRI2, TRRUST (2 up, 0 down); PMID 22982397
- ERG (ETS transcription factor ERG): ExTRI2, TRRUST, SIGNOR, NTNU Curated, DoRothEA_A (6 up, 0 down); PMID 21536859
- FLI1 (Fli-1 proto-oncogene, ETS transcription factor): ExTRI2; PMID 27084257
- FREM1 (FRAS1 related extracellular matrix 1): ExTRI2; PMID 21057528
- FUBP1 (far upstream element binding protein 1): ExTRI2, SIGNOR (4 up, 0 down); PMID 30653565
- GFI1 (growth factor independent 1 transcriptional repressor): ExTRI2, NTNU Curated; PMID 20516218
- GFI1B (growth factor independent 1B transcriptional repressor): ExTRI2; PMID 16407974
- GRN (granulin precursor): ExTRI2; PMID 35649376
- GYPA (glycophorin A (MNS blood group)): ExTRI2, Pavlidis2021 (3 up, 0 down); PMID 14749362, 22967379
- HBB (hemoglobin subunit beta): ExTRI2 (3 up, 0 down); PMID 27026582, 25528728, 22010104, 24470145, 14715640, 24041784
- HBG1 (hemoglobin subunit gamma 1): ExTRI2, NTNU Curated (6 up, 0 down); PMID 10828043, 25971621, 24470145, 26946532
- HEY2 (hes related family bHLH transcription factor with YRPW motif 2): GEREDB; PMID 20511544
- HMBS (hydroxymethylbilane synthase): ExTRI2; PMID 14715640
- ICAM1 (intercellular adhesion molecule 1): ExTRI2; PMID 16778171
- KDR (kinase insert domain receptor): ExTRI2, TFactS, GEREDB (4 up, 3 down); PMID 12799070, 18809240, 19029143, 11049987, 21172954, 35508511, 9269761, 12569129 and 1 more
- KIT (KIT proto-oncogene, receptor tyrosine kinase): ExTRI2 (6 up, 2 down); PMID 20165856, 12239153, 10866689, 23836559, 19230972
- KLF1 (KLF transcription factor 1): ExTRI2 (2 up, 0 down); PMID 34360789, 25911237
- KRT90P (keratin 90, pseudogene): ExTRI2; PMID 28216155
- LMO1 (LIM domain only 1): ExTRI2 (2 up, 0 down); PMID 23302769
- LMO2 (LIM domain only 2): ExTRI2, Pavlidis2021 (4 up, 0 down); PMID 19171877, 28973433, 32422006
- MEF2C (myocyte enhancer factor 2C): ExTRI2, SIGNOR, Pavlidis2021 (3 up, 0 down); PMID 21261500, 19211936
- MIR149 (microRNA 149): ExTRI2; PMID 31949792
- MIR17HG (miR-17-92a-1 cluster host gene): ExTRI2; PMID 33293632, 30691465
- MIR223 (microRNA 223): ExTRI2 (3 up, 0 down); PMID 23857984
- MLIP (muscular LMNA interacting protein): ExTRI2; PMID 16407974
- MPO (myeloperoxidase): ExTRI2; PMID 18436863
- MYB (MYB proto-oncogene, transcription factor): ExTRI2, TRRUST, DoRothEA_A (7 up, 0 down); PMID 22897851, 28790107, 22157820, 23857984, 25231743, 38102337
- MYC (MYC proto-oncogene, bHLH transcription factor): ExTRI2; PMID 28790107, 23857984, 29326336
- MYCN (MYCN proto-oncogene, bHLH transcription factor): ExTRI2, TRRUST (4 up, 0 down); PMID 24334727, 37591943
- NFE2 (nuclear factor, erythroid 2): ExTRI2, NTNU Curated, Pavlidis2021 (3 up, 0 down); PMID 16763211
- NKX3-1 (NK3 homeobox 1): ExTRI2, NTNU Curated (8 up, 0 down); PMID 22848398, 20855495, 31366618
- NPY (neuropeptide Y): ExTRI2; PMID 28685891
- PDZK1IP1 (PDZK1 interacting protein 1): NTNU Curated, Pavlidis2021 (3 up, 0 down); PMID 23319051
- PENK (proenkephalin): ExTRI2; PMID 28685891
- PTEN (phosphatase and tensin homolog): ExTRI2; PMID 31493871
- PTPRU (protein tyrosine phosphatase receptor type U): Pavlidis2021; PMID 16621969
- RPS3A (ribosomal protein S3A): Pavlidis2021; PMID 16621969
- RUNX1 (RUNX family transcription factor 1): ExTRI2, NTNU Curated (2 up, 0 down); PMID 18184866, 17213321, 23857984, 27851970, 23922928, 22897851, 17823307
- S1PR3 (sphingosine-1-phosphate receptor 3): ExTRI2; PMID 37591940
- SAMD14 (sterile alpha motif domain containing 14): ExTRI2; PMID 32241909
- SLC4A1 (solute carrier family 4 member 1 (Diego blood group)): ExTRI2; PMID 28216155, 24041784
- STMN1 (stathmin 1): ExTRI2; PMID 23000483
- TFDP2 (transcription factor Dp-2): ExTRI2; PMID 24607859
- TFRC (transferrin receptor): ExTRI2; PMID 22967379, 25485690
- TPSB2 (tryptase beta 2): ExTRI2; PMID 17644741
- TRIB2 (tribbles pseudokinase 2): ExTRI2, NTNU Curated; PMID 22897851, 27191957
- TSPAN32 (tetraspanin 32): ExTRI2 (2 up, 0 down); PMID 36854750
- TSPAN7 (tetraspanin 7): ExTRI2 (2 up, 0 down); PMID 9020185
- UBE2H (ubiquitin conjugating enzyme E2 H): ExTRI2, HTRI, SIGNOR, DoRothEA_A (3 up, 0 down); PMID 20028976

Repressed targets (35):
- CASP1 (caspase 1): ExTRI2; PMID 38131326
- EPB42 (erythrocyte membrane protein band 4.2): ExTRI2, NTNU Curated (2 up, 4 down); PMID 19799863, 15930267, 19497860, 16800816, 14560005, 10395794
- SRGN (serglycin): ExTRI2; PMID 12581870
- RELA (RELA proto-oncogene, NF-kB subunit): ExTRI2; PMID 38131326
- GATA2 (GATA binding protein 2): ExTRI2 (1 up, 3 down); PMID 20194619, 29035278, 25855754, 27347333, 26124638, 18436863
- DDIT4 (DNA damage inducible transcript 4): ExTRI2 (0 up, 2 down); PMID 25858676
- PTH (parathyroid hormone): ExTRI2; PMID 34537437
- IL1B (interleukin 1 beta): ExTRI2; PMID 38131326
- TRAJ60 (T cell receptor alpha joining 60 (pseudogene)): ExTRI2 (1 up, 1 down); PMID 9796921
- TRBV20OR9-2 (T cell receptor beta variable 20/OR9-2 (non-functional)): ExTRI2; PMID 9796921
- LGALS4 (galectin 4): ExTRI2; PMID 10688671
- FBXW7 (F-box and WD repeat domain containing 7): ExTRI2, NTNU Curated (0 up, 2 down); PMID 23857984
- CDKN2A (cyclin dependent kinase inhibitor 2A): ExTRI2, NTNU Curated (0 up, 5 down); PMID 14651981, 26806743, 20194619
- TCF12 (transcription factor 12): ExTRI2 (0 up, 4 down); PMID 15193261, 23857984, 20855495
- ID1 (inhibitor of DNA binding 1): ExTRI2; PMID 29632840
- CDKN1A (cyclin dependent kinase inhibitor 1A): ExTRI2 (1 up, 2 down); PMID 9507011, 21596846, 16407974
- DCSTAMP (dendrocyte expressed seven transmembrane protein): ExTRI2, NTNU Curated (0 up, 4 down); PMID 21990371, 23980096
- ETV2 (ETS variant transcription factor 2): NTNU Curated; PMID 24984259
- TERT (telomerase reverse transcriptase): TRRUST, NTNU Curated (0 up, 2 down); PMID 19587703
- CD44 (CD44 molecule (IN blood group)): ExTRI2 (0 up, 2 down); PMID 31018977
- CDKN2B (cyclin dependent kinase inhibitor 2B): ExTRI2 (0 up, 2 down); PMID 26806743
- MYOG (myogenin): ExTRI2; PMID 22773876
- TEK (TEK receptor tyrosine kinase): ExTRI2 (1 up, 1 down); PMID 15677556, 35675336
- CD34 (CD34 molecule): ExTRI2, TRRUST, DoRothEA_A (0 up, 3 down); PMID 14715640
- SOST (sclerostin): ExTRI2 (1 up, 1 down); PMID 26721590, 29863952
- TGFB1 (transforming growth factor beta 1): ExTRI2; PMID 29632840
- NOTCH1 (notch receptor 1): ExTRI2, NTNU Curated (1 up, 1 down); PMID 23857984
- NFKB1 (nuclear factor kappa B subunit 1): ExTRI2, TRRUST, DoRothEA_A (0 up, 4 down); PMID 16778171
- TCF3 (transcription factor 3): ExTRI2 (1 up, 6 down); PMID 15193261, 23857984, 9507011, 20855495, 21057528, 22897851
- PTCRA (pre T cell antigen receptor alpha): ExTRI2, NTNU Curated (0 up, 4 down); PMID 14651981
- NLRP3 (NLR family pyrin domain containing 3): ExTRI2; PMID 38131326
- CD4 (CD4 molecule): ExTRI2, GEREDB (0 up, 2 down); PMID 12816868, 15193261
- FGF23 (fibroblast growth factor 23): ExTRI2 (2 up, 1 down); PMID 34537437, 31743490
- SLC34A1 (solute carrier family 34 member 1): ExTRI2; PMID 34537437
- MSX1 (msh homeobox 1): ExTRI2; PMID 24844359

Targets with no sign in the literature, given a positive sign by the database's default rules (55):
- DOCK9 (dedicator of cytokinesis 9): DoRothEA_A
- NOS1 (nitric oxide synthase 1): HTRI; PMID 20028976
- ZFPM2 (zinc finger protein, FOG family member 2): ExTRI2; PMID 33053343
- PRKACB (protein kinase cAMP-activated catalytic subunit beta): ExTRI2; PMID 29069738
- SCN4B (sodium voltage-gated channel beta subunit 4): ExTRI2; PMID 37826914
- GATA1 (GATA binding protein 1): ExTRI2; PMID 30185409, 31300405, 9724651
- CDH23 (cadherin related 23): HTRI, DoRothEA_A; PMID 20028976
- MTX1 (metaxin 1): HTRI; PMID 20028976
- SOX14 (SRY-box transcription factor 14): ExTRI2; PMID 33053343
- HHEX (hematopoietically expressed homeobox): ExTRI2; PMID 31366618, 28189604
- DLL4 (delta like canonical Notch ligand 4): ExTRI2; PMID 35508511
- GHR (growth hormone receptor): ExTRI2; PMID 34074802
- C3AR1 (complement C3a receptor 1): HTRI, DoRothEA_A; PMID 20028976
- PPP3CA (protein phosphatase 3 catalytic subunit alpha): HTRI, DoRothEA_A; PMID 20028976
- SIX6 (SIX homeobox 6): ExTRI2; PMID 32835548
- RUNX1T1 (RUNX1 partner transcriptional co-repressor 1): ExTRI2; PMID 27851970
- TNF (tumor necrosis factor): ExTRI2; PMID 29103910
- CD7 (CD7 molecule): HTRI; PMID 20028976
- STRADA (STE20 related adaptor alpha): HTRI; PMID 20028976
- KRT7 (keratin 7): TRRUST; PMID 20140202
- ITGA2B (integrin subunit alpha 2b): ExTRI2; PMID 12393529, 22554697
- SSH2 (slingshot protein phosphatase 2): HTRI, DoRothEA_A; PMID 20028976
- USP34 (ubiquitin specific peptidase 34): HTRI, DoRothEA_A; PMID 20028976
- RBFOX3 (RNA binding fox-1 homolog 3): HTRI; PMID 20028976
- PLCG1 (phospholipase C gamma 1): HTRI; PMID 20028976
- LARP4B (La ribonucleoprotein 4B): HTRI; PMID 20028976
- GP6 (glycoprotein VI platelet): ExTRI2; PMID 22396803
- TRAF3 (TNF receptor associated factor 3): HTRI; PMID 20028976
- PGAM5 (PGAM family member 5, mitochondrial serine/threonine protein phosphatase): HTRI; PMID 20028976
- ELMO1 (engulfment and cell motility 1): DoRothEA_A
- KEL (Kell metallo-endopeptidase (Kell blood group)): ExTRI2; PMID 35140839
- BRF1 (BRF1 general transcription factor IIIB subunit): HTRI, DoRothEA_A; PMID 20028976
- PLEKHO1 (pleckstrin homology domain containing O1): HTRI, DoRothEA_A; PMID 20028976
- BMP4 (bone morphogenetic protein 4): ExTRI2; PMID 9269761
- GATA3 (GATA binding protein 3): ExTRI2; PMID 23857984, 22897851
- MYO1E (myosin IE): HTRI; PMID 20028976
- STIL (STIL centriolar assembly protein): ExTRI2, GEREDB; PMID 17460775, 22396734, 8459224
- CHST11 (carbohydrate sulfotransferase 11): HTRI, DoRothEA_A; PMID 20028976
- ARVCF (ARVCF delta catenin family member): HTRI; PMID 20028976
- FCRL1 (Fc receptor like 1): HTRI; PMID 20028976
- CDH13 (cadherin 13): DoRothEA_A
- DSC3 (desmocollin 3): HTRI; PMID 20028976
- ADCY3 (adenylate cyclase 3): HTRI; PMID 20028976
- NBAS (NBAS subunit of NRZ tethering complex): HTRI, DoRothEA_A; PMID 20028976
- STXBP3 (syntaxin binding protein 3): HTRI; PMID 20028976
- FBN1 (fibrillin 1): HTRI; PMID 20028976
- MAP3K4 (mitogen-activated protein kinase kinase kinase 4): HTRI; PMID 20028976
- DISC1 (DISC1 scaffold protein): ExTRI2; PMID 31098296
- RNF41 (ring finger protein 41): ExTRI2; PMID 11358394
- CWC27 (CWC27 spliceosome associated cyclophilin): HTRI; PMID 20028976
- PTK2B (protein tyrosine kinase 2 beta): HTRI; PMID 20028976
- IL6ST (interleukin 6 cytokine family signal transducer): ExTRI2; PMID 24874575
- PADI6 (peptidyl arginine deiminase 6): HTRI; PMID 20028976
- CD2 (CD2 molecule): ExTRI2; PMID 9416841
- NTNG2 (netrin G2): HTRI; PMID 20028976
